Pathway figure: Cellular responses to A7nAChR activation
Paper: Cellular responses and functions of α7 nicotinic acetylcholine receptor activation in the brain: a narrative review. Zhe-Qi Xu, et al. Ann Transl Med. 2021 Mar;9(6):509. PMC8039675, F1
Candidate Mus musculus genes, from OCR of the figure and alias matching: Jak2, Ltp, Stat3

Caption: Cellular responses to α7nAChR activation. The activation of α7nAChR can lead to calcium influx directly, which can trigger neurotransmitter release, action potentials, synaptic plasticity, and calcium-induced calcium release. It can also activate the JAK2-STAT3 signaling pathway and further induce anti-apoptotic and anti-inflammatory effects. In addition, it also activates the AMPK-mTOR signaling pathway and induces autophagy. α7nAChR, α7 nicotinic acetylcholine receptor.
